EC 4.1.1.32: phosphoenolpyruvate carboxykinase (GTP) (BRENDA) (part 2 of 4)
Reaction: GTP + oxaloacetate = GDP + phosphoenolpyruvate + CO2

Protein in Homo sapiens: studied in [Ting 1993, Foley 2003, Dunten 2002, Cadoudal 2005, Case 2007, Beale 2007, Yang 2009]; PCK1 (P35558) [Dharmarajan 2008]; PCK1 (P35558) (women, aged 45.7 +/- 4.4 years and have body mass index of 30.3 +/- 1.4 kg m-2) [Cadoudal 2008]; nondiabetic nonmenopausal women, aged 19 to 54 years [Chang 2008]; PCK2 (Q16822) [Valle 2017]
Natural substrates and products in Homo sapiens: GTP + oxaloacetate -> GDP + phosphoenolpyruvate + CO2 (catalyzes the rate-limiting step in gluconeogenesis) [Foley 2003]; GTP + oxaloacetate -> GDP + phosphoenolpyruvate + CO2 (catalyzes the rate-limiting step in the metabolic pathway that produces glucose from lactate and other precursors derived from the citric acid cycle) [Dunten 2002]; GTP + oxaloacetate -> GDP + phosphoenolpyruvate + CO2 (key enzyme of gluconeogenesis, involved in lipid homeostasis) [Cadoudal 2005]
Substrates and products in Homo sapiens: GTP + oxaloacetate -> GDP + phosphoenolpyruvate + CO2 [Ting 1993, Cadoudal 2005, Yang 2009]; GTP + oxaloacetate <=> GDP + phosphoenolpyruvate + CO2 (GTP-dependent) [Foley 2003]; GTP + oxaloacetate <=> GDP + phosphoenolpyruvate + CO2 (GTP-dependent, enzyme and GTP-binding site structure; product: phosphoenolpyruvate binds as a 1:1 complex with Na+, structure of the phosphoenolpyruvate-binding site) [Dunten 2002]; GTP + oxaloacetate <=> GDP + phosphoenolpyruvate + CO2 [Case 2007, Beale 2007]; GDP + phosphoenolpyruvate + CO2 -> GTP + oxaloacetate [Dharmarajan 2008]
Cofactors in Homo sapiens: GTP [Dharmarajan 2008, Yang 2009]
Metals and ions in Homo sapiens: Mn2+ (Mn2+-dependent) [Foley 2003]; Mg2+ (active site-bound, mode of binding) [Dunten 2002]; Mn2+ (active site-bound, mode of binding) [Dunten 2002]; Mn2+ (the IC50 values for Mn2+ are 0.009 mM for Mg2+ concentration 2 mM, wild-type, Vmax = 31 micromol/min/mg, 0.607 mM for Mg2+ concentration 2 mM, Y235F mutant, Vmax = 4 micromol/min/mg, 0.073 mM for Mg2+ concentration 2 mM, Y235A mutant, Vmax = 19 micromol/min/mg, 0.058 mM for Mg2+ concentration 2 mM, Y235S mutant, Vmax = 13 micromol/min/mg, 0.0008 mM for wild-type, Vmax = 29 micromol/min/mg, 0.0007 mM for Y235F mutant, Vmax = 31 micromol/min/mg, 0.0004 mM for Y235A mutant, Vmax = 2 micromol/min/mg, 0.0007 mM for Y235S mutant, Vmax = 2 micromol/min/mg, 0.009 mM for wild-type, Mg2+ concentration 5 mM, Vmax = 31 micromol/min/mg, 0.562 mM for Y235F mutant, Mg2+ concentration 5 mM, Vmax = 4 micromol/min/mg, 0.064 mM for Y235A mutant, Mg2+ concentration 5 mM, Vmax = 18 micromol/min/mg, 0.048 mM for Y235S mutant, Mg2+ concentration 5 mM, Vmax = 13 micromol/min/mg, 0.009 mM for wild-type, Mg2+ concentration 7.5 mM, Vmax = 31 micromol/min/mg, 0.521 mM for Y235F mutant, Mg2+ concentration 7.5 mM, Vmax = 4 micromol/min/mg, 0.057 mM for Y235A mutant, Mg2+ concentration 7.5 mM, Vmax = 18 micromol/min/mg, 0.043 mM for Y235S mutant, Mg2+ concentration 7.5 mM, Vmax = 13 micromol/min/mg) [Dharmarajan 2008]
Activators (+) in Homo sapiens: Mn2+ (activity regulator, 0.7 mM leads to full enzyme stimulation) [Case 2007]; all-trans-retinoic acid is a transcriptional inducer of the PEPCK-C gene. 9-cis-retinoic acid and all-trans-retinoic acid stimulate PEPCK-C expression in 3T3-442A adipocytes [Cadoudal 2008]; PEPCK mRNA expression in the subcutaneous adipose tissues is associated with body mass index and plasma triacylglycerol and total cholesterol levels, but is not correlated with insulin resistance index [Chang 2008]
Inhibitors (-) in Homo sapiens: 1-allyl-3-butyl-8-methylxanthine (weak, competitive inhibitor with respect to GTP, IC50: 0.225 mM in the decarboxylation direction, modifications at N-1 and C-8 improve the inhibitory activity by more than 100fold) [Foley 2003]; 3-Mercaptopicolinic acid (reversible, non-competitive inhibitor, IC50: in the 0.02 mM range) [Foley 2003]; study of several modified 3-alkyl-1,8-dibenzylxanthines as competitive inhibitors with respect to GTP, IC50-values [Foley 2003]; KHCO3 (above 0.1 M inhibits the oxaloacetate-forming activity) [Case 2007]; Mn2+ (Mn2+ concentrations above 0.7 mM inhibit the His-tagged enzyme) [Case 2007]
IC50 in Homo sapiens: 0.02 mM for 3-Mercaptopicolinic acid (reversible, non-competitive inhibitor, IC50: in the 0.02 mM range) [Foley 2003]; 0.225 mM for 1-allyl-3-butyl-8-methylxanthine (weak, competitive inhibitor with respect to GTP, IC50: 0.225 mM in the decarboxylation direction, modifications at N-1 and C-8 improve the inhibitory activity by more than 100fold) [Foley 2003]; 0.3 mM for KHCO3 [Case 2007]
KM in Homo sapiens: 0.004 mM for oxaloacetate (in 100 mM HEPES-NaOH, pH 7.2, 100 mM KHCO3, 10 mM dithiothreitol, 2 mM MgCl2, 0.2 mM MnCl2, at 37°C) [Case 2007]; 0.023 mM for GTP (in 100 mM HEPES-NaOH, pH 7.2, 100 mM KHCO3, 10 mM dithiothreitol, 2 mM MgCl2, 0.2 mM MnCl2, at 37°C) [Case 2007]; 0.45 mM for phosphoenolpyruvate (in 100 mM HEPES-NaOH, pH 8, 3.6 mM L-malate, 10 mM dithiothreitol, 2 mM MgCl2, 0.2 mM MnCl2, at 37°C) [Case 2007]; 20.6 mM for GDP (in 100 mM HEPES-NaOH, pH 8, 3.6 mM L-malate, 10 mM dithiothreitol, 2 mM MgCl2, 0.2 mM MnCl2, at 37°C) [Case 2007]; 0.026 mM for GTP (Y235F mutant, Vmax = 41 micromol/min/mg) [Dharmarajan 2008]; 0.033 mM for oxaloacetate (wild-type, Vmax = 35 micromol/min/mg) [Dharmarajan 2008]; 0.034 mM for GDP (Mg2+ concentration 2 mM, Y235A mutant. Vmax = 15 micromol/min/mg) [Dharmarajan 2008]; 0.034 mM for GDP (Mg2+ concentration 7.5 mM, Y235A mutant. Vmax = 15 micromol/min/mg) [Dharmarajan 2008]; 0.035 mM for GDP (Mg2+ concentration 5 mM, Y235A mutant. Vmax = 15 micromol/min/mg) [Dharmarajan 2008]; 0.036 mM for phosphoenolpyruvate (Mn2+ concentration 1.5 mM, Mg2+ concentration 2 mM, Y235F mutant. Vmax = 3 micromol/min/mg) [Dharmarajan 2008]; 0.038 mM for oxaloacetate (Y235F mutant, Vmax = 39 micromol/min/mg) [Dharmarajan 2008]; 0.04 mM for GDP (Mg2+ concentration 5 mM, Y235S mutant. Vmax = 10 micromol/min/mg) [Dharmarajan 2008]; 0.041 mM for GDP (Mg2+ concentration 7.5 mM, wild-type. Vmax = 35 micromol/min/mg) [Dharmarajan 2008]; 0.043 mM for GTP (Y235S mutant, Vmax = 3 micromol/min/mg) [Dharmarajan 2008]; 0.044 mM for GDP (Mg2+ concentration 2 mM, Y235S mutant. Vmax = 11 micromol/min/mg) [Dharmarajan 2008]; 0.044 mM for GDP (Mg2+ concentration 5 mM, wild-type. Vmax = 35 micromol/min/mg) [Dharmarajan 2008]; 0.045 mM for GDP (Mg2+ concentration 2 mM, wild-type. Vmax = 33 micromol/min/mg) [Dharmarajan 2008]; 0.047 mM for GDP (Mg2+ concentration 2 mM, Y235F mutant. Vmax = 3 micromol/min/mg) [Dharmarajan 2008]; 0.047 mM for oxaloacetate (Y235A mutant, Vmax = 3 micromol/min/mg) [Dharmarajan 2008]; 0.053 mM for GDP (Mg2+ concentration 7.5 mM, Y235S mutant. Vmax = 11 micromol/min/mg) [Dharmarajan 2008]; 0.059 mM for GTP (Y235A mutant, Vmax = 3 micromol/min/mg) [Dharmarajan 2008]; 0.06 mM for GDP (Mg2+ concentration 5 mM, Y235F mutant. Vmax = 3 micromol/min/mg) [Dharmarajan 2008]; 0.061 mM for oxaloacetate (Y235S mutant, Vmax = 3 micromol/min/mg) [Dharmarajan 2008]; 0.064 mM for GTP (wild-type, Vmax = 39 micromol/min/mg) [Dharmarajan 2008]
KM in Homo sapiens: 0.067 mM for GDP (Mg2+ concentration 7.5 mM, Y235F mutant. Vmax = 3 micromol/min/mg) [Dharmarajan 2008]; 0.217 mM for phosphoenolpyruvate (Mn2+ concentration 1.5 mM, Mg2+ concentration 2 mM, wild-type. Vmax = 31 micromol/min/mg) [Dharmarajan 2008]; 0.919 mM for phosphoenolpyruvate (Mn2+ concentration 1.5 mM, Mg2+ concentration 2 mM, Y235A mutant. Vmax = 20 micromol/min/mg) [Dharmarajan 2008]; 1.256 mM for phosphoenolpyruvate (Mn2+ concentration 1.5 mM, Mg2+ concentration 2 mM, Y235S mutant. Vmax = 15 micromol/min/mg) [Dharmarajan 2008]; 6.8 mM for CO2 (Mg2+ concentration 2 mM, Y235A mutant. Vmax = 21 micromol/min/mg) [Dharmarajan 2008]; 6.8 mM for CO2 (CO2 in form of HCO3-) [Dharmarajan 2008]; 7.2 mM for CO2 (Mg2+ concentration 2 mM, Y235F mutant. Vmax = 5 micromol/min/mg) [Dharmarajan 2008]; 7.2 mM for CO2 (CO2 in form of HCO3-) [Dharmarajan 2008]; 7.5 mM for CO2 (Mg2+ concentration 2 mM, Y235S mutant. Vmax = 11 micromol/min/mg) [Dharmarajan 2008]; 7.5 mM for CO2 (CO2 in form of HCO3-) [Dharmarajan 2008]; 20.7 mM for CO2 (Mg2+ concentration 2 mM, wild-type. Vmax = 44 micromol/min/mg) [Dharmarajan 2008]; 20.7 mM for CO2 (CO2 in form of HCO3-) [Dharmarajan 2008]
Expression in Homo sapiens: down-regulated (activation of SIRT1 by resveratrol represses transcription of the gene for the cytosolic form of phosphoenolpyruvate carboxykinase (GTP) by deacetylating hepatic nuclear factor 4alpha. Isonicotinamide decreases the level of mRNA for PEPCK-C with an IC50 of 2.3 mM) [Yang 2009]
Localisation in Homo sapiens: cytosol [Foley 2003, Dunten 2002, Case 2007, Beale 2007, Dharmarajan 2008, Cadoudal 2008, Yang 2009]; mitochondrion [Valle 2017]
Source tissue in Homo sapiens: adipose tissue [Cadoudal 2005, Beale 2007, Chang 2008]; white adipose tissue (WAT) [Cadoudal 2008]; Hep-G2 cell [Yang 2009]
Variants in Homo sapiens: Y235A (site-directed mutagenesis) [Dharmarajan 2008]; Y235F (site-directed mutagenesis) [Dharmarajan 2008]; Y235S (site-directed mutagenesis) [Dharmarajan 2008]
Subunits in Homo sapiens: x * 69448, recombinant enzyme, mass spectrometry [Dunten 2002]
Molecular weight in Homo sapiens: 69448 Da (x * 69448, recombinant enzyme, mass spectrometry) [Dunten 2002]; 68500 Da [Dharmarajan 2008]
Crystal structure in Homo sapiens: enzyme alone and in complexes with the non-hydrolyzable GTP analog beta,gamma-methylene GTP, and with phosphoenolpyruvate, hanging-drop vapor-diffusion method, X-ray analysis [Dunten 2002]
Cloning in Homo sapiens: expression in Escherichia coli [Foley 2003]; expression in Escherichia coli, sequencing [Dunten 2002]; expressed in Escherichia coli C41(DE3) cells [Case 2007]
Purification in Homo sapiens: recombinant enzyme [Foley 2003, Dunten 2002]; Ni-NTA Superflow agarose column chromatography and Ekapture-agarose column chromatography [Case 2007]
Application in Homo sapiens: pharmacology (orally active compounds reversibly inhibiting PEPCK improve glucose homeostasis in type 2 diabetics) [Foley 2003]; medicine (inhibitors of PEPCK may be useful in the treatment of type II diabetes) [Dunten 2002]; pharmacology (development of a PEPCK inhibitor may lead to a new therapeutic strategy for the treatment of type II diabetes) [Dunten 2002]; drug development (potential target for anti-diabetic drugs) [Cadoudal 2005]; medicine (plays a role in the development of type 2 diabetes) [Case 2007]; synthesis (heterlogous expression in the Escherichia coli dcuD mutant improves hydrogen and ethanol synthesis when grown in a glycerol-based medium. Hydrogen and ethanol specific productions and glycerol consumption increase by 2.46, 1.73 and 1.95 times, respectively, upon the expression) [Valle 2017]
Names used in Homo sapiens: GTP-PEPCK [Case 2007]; phosphoenolpyruvate carboxykinase, GTP-dependent [Case 2007]; PEPCK-C [Beale 2007, Cadoudal 2008]; PEP carboxykinase [Dharmarajan 2008]; PEPCK [Dharmarajan 2008, Chang 2008]; phosphoenolpyruvate carboxykinase [Dharmarajan 2008, Cadoudal 2008, Chang 2008, Yang 2009]; PEPCK-C (cytosolic form) [Yang 2009]; PCK2 [Valle 2017]

Protein in Ascaris suum: studied in [Rohrer 1986, Rios 2002]
Reaction and mechanism in Ascaris suum: GTP + oxaloacetate = GDP + phosphoenolpyruvate + CO2 (catalytic mechanism) [Rios 2002]
Natural substrates and products in Ascaris suum: GTP + oxaloacetate -> GDP + phosphoenolpyruvate + CO2 [Rios 2002]
Substrates and products in Ascaris suum: GDP + phosphoenolpyruvate + CO2 -> GTP + oxaloacetate [Rohrer 1986]; IDP + phosphoenolpyruvate + CO2 -> ITP + oxaloacetate [Rohrer 1986]; 2'-deoxyguanosine 5'-triphosphate + oxaloacetate -> 2'-deoxyguanosine 5'-diphosphate + phosphoenolpyruvate + CO2 (2-deoxyGTP is a less effective substrate than GTP, 2-deoxyGTP binds to enzyme less tight than 2-deoxyGDP; product: 2-deoxyGDP is a less effective substrate than GDP in the reverse reaction) [Rios 2002]; GTP + oxaloacetate <=> GDP + phosphoenolpyruvate + CO2 (Cys-306 is important in nucleotide binding and may interact with the 2-OH group in the ribose ring. GTP binds to enzyme tighter than GDP; product: GDP is a slightly more favorable substrate than IDP in the reverse reaction) [Rios 2002]; ITP + oxaloacetate <=> IDP + phosphoenolpyruvate + CO2 (product: GDP is a slightly more favorable substrate than IDP in the reverse reaction) [Rios 2002]; not: adenosine nucleotides [Rios 2002]
Metals and ions in Ascaris suum: Co2+ (activates) [Rohrer 1986]; Co2+ (maximal activity at 4 mM) [Rohrer 1986]; Mg2+ (no activation) [Rohrer 1986]; Mn2+ (activates) [Rohrer 1986]; Mn2+ (Km: 0.77 mM) [Rohrer 1986]; Mn2+ (binds directly to the enzyme and binds to the nucleotide resulting in the metal-nucleotide complex) [Rohrer 1986]; Mn2+ (enzyme binds Mn2+ at the catalytic site, binary PEPCK-Mn2+ complex, activator Mn2+ enhances the nucleotide binding) [Rios 2002]
Inhibitors (-) in Ascaris suum: ATP (competitive against GTP) [Rohrer 1986]; ITP (competitive against GTP, IDP and phosphoenolpyruvate) [Rohrer 1986]; 5,5'-dithiobis(2-nitrobenzoic acid) (inhibits wild-type enzyme, but not C306A or C306S mutant enzymes) [Rios 2002]; not inhibited by adenosine nucleotides [Rios 2002]
KM in Ascaris suum: 0.022 mM for GDP [Rohrer 1986]; 0.12 mM for phosphoenolpyruvate [Rohrer 1986]; 0.182 mM for IDP [Rohrer 1986]; 6.7 mM for CO2 (with IDP as cosubstrate, Mn2+ does not affect the Km) [Rohrer 1986]; 6.7 mM for CO2 (CO2 in form of HCO3-) [Rohrer 1986]; 7.1 mM for CO2 (with GDP as cosubstrate, Mn2+ does not affect the Km) [Rohrer 1986]; 7.1 mM for CO2 (CO2 in form of HCO3-) [Rohrer 1986]; 0.023 mM for GDP (pH 7.4, 25°C, wild-type enzyme) [Rios 2002]; 0.052 mM for GTP (pH 7.4, 25°C, wild-type enzyme) [Rios 2002]; 0.053 mM for 2'-deoxyguanosine 5'-diphosphate (pH 7.4, 25°C, wild-type enzyme) [Rios 2002]; 0.1 mM for ITP (pH 7.4, 25°C, wild-type enzyme) [Rios 2002]; 0.11 mM for ITP (pH 7.4, 25°C, C306A mutant) [Rios 2002]; 0.12 mM for oxaloacetate (pH 7.4, 25°C, wild-type enzyme) [Rios 2002]; 0.12 mM for GDP (pH 7.4, 25°C, C306S mutant) [Rios 2002]; 0.12 mM for 2'-deoxyguanosine 5'-diphosphate (pH 7.4, 25°C, C306S mutant) [Rios 2002]; 0.13 mM for GTP (pH 7.4, 25°C, C306S and C306A mutant) [Rios 2002]; 0.15 mM for GDP (pH 7.4, 25°C, C306A mutant) [Rios 2002]; 0.16 mM for ITP (pH 7.4, 25°C, C306S mutant) [Rios 2002]; 0.19 mM for 2'-deoxyguanosine 5'-diphosphate (pH 7.4, 25°C, C306A mutant) [Rios 2002]; 0.19 mM for oxaloacetate (pH 7.4, 25°C, C306S mutant) [Rios 2002]; 0.2 mM for oxaloacetate (pH 7.4, 25°C, C306A mutant) [Rios 2002]; 0.3 mM for IDP (pH 7.4, 25°C, wild-type enzyme) [Rios 2002]; 0.41 mM for phosphoenolpyruvate (pH 7.4, 25°C, C306S mutant) [Rios 2002]; 0.48 mM for phosphoenolpyruvate (pH 7.4, 25°C, C306A mutant) [Rios 2002]; 0.71 mM for 2'-deoxyguanosine 5'-triphosphate (pH 7.4, 25°C, C306A mutant) [Rios 2002]; 1.02 mM for 2'-deoxyguanosine 5'-triphosphate (pH 7.4, 25°C, C306S mutant) [Rios 2002]; 1.05 mM for 2'-deoxyguanosine 5'-triphosphate (pH 7.4, 25°C, wild-type enzyme) [Rios 2002]; 1.2 mM for IDP (pH 7.4, 25°C, C306A mutant) [Rios 2002]; 1.38 mM for IDP (pH 7.4, 25°C, C306S mutant) [Rios 2002]; 2.42 mM for phosphoenolpyruvate (pH 7.4, 25°C, wild-type enzyme) [Rios 2002]
kcat in Ascaris suum: 0.4 s-1 for 2'-deoxyguanosine 5'-diphosphate (pH 7.4, 25°C, C306S mutant) [Rios 2002]; 0.5 s-1 for 2'-deoxyguanosine 5'-diphosphate (pH 7.4, 25°C, C306A mutant) [Rios 2002]; 1.8 s-1 for phosphoenolpyruvate (pH 7.4, 25°C, C306A mutant) [Rios 2002]; 2.1 s-1 for phosphoenolpyruvate (pH 7.4, 25°C, C306S mutant) [Rios 2002]; 2.3 s-1 for 2'-deoxyguanosine 5'-triphosphate (pH 7.4, 25°C, C306A mutant) [Rios 2002]; 2.3 s-1 for IDP (pH 7.4, 25°C, C306S mutant) [Rios 2002]; 2.4 s-1 for IDP (pH 7.4, 25°C, C306A mutant) [Rios 2002]; 2.4 s-1 for 2'-deoxyguanosine 5'-triphosphate (pH 7.4, 25°C, C306S mutant) [Rios 2002]; 3.4 s-1 for 2'-deoxyguanosine 5'-triphosphate (pH 7.4, 25°C, wild-type enzyme) [Rios 2002]; 3.5 s-1 for GDP (pH 7.4, 25°C, C306S mutant) [Rios 2002]; 4.1 s-1 for GDP (pH 7.4, 25°C, C306A mutant) [Rios 2002]; 4.6 s-1 for 2'-deoxyguanosine 5'-diphosphate (pH 7.4, 25°C, wild-type enzyme) [Rios 2002]; 6.5 s-1 for GDP (pH 7.4, 25°C, wild-type enzyme) [Rios 2002]; 6.9 s-1 for IDP (pH 7.4, 25°C, wild-type enzyme) [Rios 2002]; 9.3 s-1 for phosphoenolpyruvate (pH 7.4, 25°C, wild-type enzyme) [Rios 2002]; 10.3 s-1 for GTP (pH 7.4, 25°C, C306S mutant) [Rios 2002]; 10.7 s-1 for ITP (pH 7.4, 25°C, C306A mutant) [Rios 2002]; 12.4 s-1 for GTP (pH 7.4, 25°C, C306A mutant) [Rios 2002]; 12.8 s-1 for ITP (pH 7.4, 25°C, C306S mutant) [Rios 2002]; 13.3 s-1 for oxaloacetate (pH 7.4, 25°C, C306S mutant) [Rios 2002]; 13.9 s-1 for GTP (pH 7.4, 25°C, wild-type enzyme) [Rios 2002]; 14.5 s-1 for oxaloacetate (pH 7.4, 25°C, C306A mutant) [Rios 2002]; 15.6 s-1 for ITP (pH 7.4, 25°C, wild-type enzyme) [Rios 2002]; 17.8 s-1 for oxaloacetate (pH 7.4, 25°C, wild-type enzyme) [Rios 2002]
Specific activity in Ascaris suum: 2.93 µmol/min/mg [Rohrer 1986]
Variants in Ascaris suum: C306A (catalytically active mutant, kinetics) [Rios 2002]; C306S (catalytically active mutant, kinetics) [Rios 2002]
Subunits in Ascaris suum: monomer (1 * 75000-80000, SDS-PAGE) [Rohrer 1986]
Molecular weight in Ascaris suum: 83000 Da (gel filtration) [Rohrer 1986]
pH optimum in Ascaris suum: 7.4 (assay at) [Rios 2002]
Temperature optimum in Ascaris suum: 25 °C (assay at) [Rios 2002]
Storage in Ascaris suum: -70°C, 0.05 M potassium phosphate, pH 6.8, 0.2 M sucrose, stable for at least 21 months [Rohrer 1986]; 4°C, 3 weeks, stable [Rios 2002]; room temperature, at least 6 h, stable [Rios 2002]
Cloning in Ascaris suum: wild-type and mutant PEPCK, expression in Escherichia coli 1786 and JM109 [Rios 2002]
Purification in Ascaris suum: recombinant and mutant enzyme [Rios 2002]

Protein in Mycolicibacterium smegmatis: pckG (Q9AGJ6) [Mukhopadhyay 2001, Case 2006]
Natural substrates and products in Mycolicibacterium smegmatis: GTP + oxaloacetate <=> GDP + phosphoenolpyruvate + CO2 (catalyzes the first committed step in gluconeogenesis, in vivo enzyme prefers the gluconeogenesis/glycerogenesis direction, i.e phosphoenolpyruvate formation, GDP is the more physiologically relevant nucleotide substrate than IDP) [Mukhopadhyay 2001]
Substrates and products in Mycolicibacterium smegmatis: GTP + oxaloacetate <=> GDP + phosphoenolpyruvate + CO2 (GTP-dependent, enzyme prefers the phosphoenolpyruvate synthesis direction) [Mukhopadhyay 2001]; ITP + oxaloacetate <=> IDP + phosphoenolpyruvate + CO2 [Mukhopadhyay 2001]; ADP is a very poor substrate in the reverse reaction [Mukhopadhyay 2001]; GTP + oxaloacetate <=> GDP + phosphoenolpyruvate + CO2 [Case 2006]
Metals and ions in Mycolicibacterium smegmatis: Co2+ (requirement for a divalent cation, best fulfilled by Mn2+ and Co2+, kinetics, acts as phosphoenolpyruvate activator) [Mukhopadhyay 2001]; Mg2+ (requirement for a divalent cation, poor activator, kinetics, Mg2+ is superior in complexing the nucleotide substrate compared with Mn2+ or Co2+) [Mukhopadhyay 2001]; Mn2+ (requirement for a divalent cation, best fulfilled by Mn2+ and Co2+, kinetics, acts as phosphoenolpyruvate activator) [Mukhopadhyay 2001]; not activated by Ca2+, Zn2+, Cu2+ or Ni2+ [Mukhopadhyay 2001]
Activators (+) in Mycolicibacterium smegmatis: 2-mercaptoethanol (maximum stimulation at 75 mM) [Mukhopadhyay 2001]; dithiothreitol (maximum at 10-40 mM, 30% stimulation) [Mukhopadhyay 2001]; reduced glutathione (maximum stimulation at 20 mM) [Mukhopadhyay 2001]; thiol-containing reducing agent (activates) [Mukhopadhyay 2001]
Inhibitors (-) in Mycolicibacterium smegmatis: alpha-ketoglutarate (inhibits oxaloacetate formation, mixed-type inhibition) [Mukhopadhyay 2001]; KCl (0.5 M, 50% inhibition) [Mukhopadhyay 2001]; Na2SO4 [Mukhopadhyay 2001]; NaCl (0.5 M, 50% inhibition) [Mukhopadhyay 2001]; oxalate (potent inhibitor of oxaloacetate formation, mixed-type inhibition) [Mukhopadhyay 2001]
KM in Mycolicibacterium smegmatis: Km-values for several divalent cations, the presence of 2 mM Mg2+ greatly lowers the Km-values for Mn2+, 144fold in the presence of dithiothreitol and 9.4fold in the absence of dithiothreitol, and for Co2+ by 230fold, influence of divalent cations on the Km-value for phosphoenolpyruvate [Mukhopadhyay 2001]; 0.012 mM for oxaloacetate (pH 7.2, 37°C) [Mukhopadhyay 2001]; 0.013 mM for GTP (pH 7.2, 37°C) [Mukhopadhyay 2001]; 0.066 mM for GDP (pH 7.2, 37°C) [Mukhopadhyay 2001]; 0.1 mM for phosphoenolpyruvate (pH 7.2, 37°C) [Mukhopadhyay 2001]; 0.29 mM for IDP (pH 7.2, 37°C) [Mukhopadhyay 2001]; 8.3 mM for CO2 (pH 7.2, 37°C, bicarbonate) [Mukhopadhyay 2001]; 0.0067 mM for oxaloacetate (wild type enzyme) [Case 2006]; 0.0115 mM for oxaloacetate (mutant enzyme E83A) [Case 2006]; 0.0138 mM for oxaloacetate (mutant enzyme D75N) [Case 2006]; 0.018 mM for oxaloacetate (mutant enzyme D75Q) [Case 2006]; 0.0183 mM for oxaloacetate (mutant enzyme D75A) [Case 2006]; 0.0189 mM for oxaloacetate (mutant enzyme D75S) [Case 2006]
Specific activity in Mycolicibacterium smegmatis: 0.06 µmol/min/mg (mutant enzyme D78A, phosphoenolpyruvate-forming activity in the presence of 0.2 mM Mn2+) [Case 2006]; 0.13 µmol/min/mg (mutant enzyme D78A, oxaloacetate-forming activity in the presence of 0.2 mM Mn2+) [Case 2006]; 0.15 µmol/min/mg (mutant enzyme D78A, oxaloacetate-forming activity in the presence of 2 mM Mn2+) [Case 2006]; 0.36 µmol/min/mg (mutant enzyme E83A, phosphoenolpyruvate-forming activity in the presence of 0.2 mM Mn2+) [Case 2006]; 0.4 µmol/min/mg (mutant enzyme E83A, oxaloacetate-forming activity in the presence of 0.2 mM Mn2+) [Case 2006]; 1 µmol/min/mg (mutant enzyme E83A, oxaloacetate-forming activity in the presence of 2 mM Mn2+) [Case 2006]; 10.6 µmol/min/mg (mutant enzyme D75A, oxaloacetate-forming activity in the presence of 0.2 mM Mn2+) [Case 2006]; 12.3 µmol/min/mg (wild type enzyme, phosphoenolpyruvate-forming activity in the presence of 0.2 mM Mn2+) [Case 2006]; 15.5 µmol/min/mg (mutant enzyme D75A, phosphoenolpyruvate-forming activity in the presence of 0.2 mM Mn2) [Case 2006]; 29.4 µmol/min/mg (wild type enzyme, oxaloacetate-forming activity in the presence of 2 mM Mn2+) [Case 2006]; 43 µmol/min/mg (wild type enzyme, oxaloacetate-forming activity in the presence of 0.2 mM Mn2+) [Case 2006]
Localisation in Mycolicibacterium smegmatis: soluble (recombinant enzyme) [Mukhopadhyay 2001]
Variants in Mycolicibacterium smegmatis: D75A (75% reduced activity) [Case 2006]; D75N (reduced activity) [Case 2006]; D75Q (reduced activity) [Case 2006]; D75S (reduced activity) [Case 2006]; D78A (severely reduced activity) [Case 2006]; E83A (severely reduced activity) [Case 2006]
Subunits in Mycolicibacterium smegmatis: monomer (1 * 72000-74000, SDS-PAGE, 1 * 71200, mass spectrometry) [Mukhopadhyay 2001]
Molecular weight in Mycolicibacterium smegmatis: 71200 Da (1 * 72000-74000, SDS-PAGE, 1 * 71200, mass spectrometry) [Mukhopadhyay 2001]; 83200 Da (gel filtration) [Mukhopadhyay 2001]; 71200 Da (calculated from the nucleic acid sequence-derived amino acid sequence) [Case 2006]
pH optimum in Mycolicibacterium smegmatis: 7-7.4 (at 37°C) [Mukhopadhyay 2001]
Temperature optimum in Mycolicibacterium smegmatis: 70 °C (at pH 7.2) [Mukhopadhyay 2001]
Storage in Mycolicibacterium smegmatis: 4°C, purified recombinant enzyme, 100 mM sodium phosphate buffer, pH 7, 100 mM NaCl, 1 month, 24% loss of activity [Mukhopadhyay 2001]; 4°C, purified recombinant His-tagged enzyme, 100 mM sodium phosphate buffer, pH 7, 100 mM NaCl, 2 months, 25% loss of activity [Mukhopadhyay 2001]
Cloning in Mycolicibacterium smegmatis: pck gene, overexpression in Escherichia coli C41(DE3), sequencing [Mukhopadhyay 2001]; expressed in Escherichia coli C41(DE3) cells [Case 2006]
Purification in Mycolicibacterium smegmatis: recombinant enzyme [Mukhopadhyay 2001]
Names used in Mycolicibacterium smegmatis: GTP/ITP:oxaloacetate carboxylyase (transphosphorylating) [Mukhopadhyay 2001]; GTP-PEPCK [Case 2006]; PEP carboxykinase [Case 2006]; phosphoenolpyruvate carboxykinase, GTP-dependent [Case 2006]

Protein in Corynebacterium glutamicum: studied in [Jetten 1993, Aich 2003b]; pckG (Q9AEM1) [Aich 2003a, Aich 2008]
Natural substrates and products in Corynebacterium glutamicum: GTP + oxaloacetate -> ? (enzyme mainly functions in gluconeogenesis) [Jetten 1993]; GTP + oxaloacetate -> GDP + phosphoenolpyruvate + CO2 (key enzyme involved in the regulation of gluconeogenesis) [Aich 2003a]; GTP + oxaloacetate -> GDP + phosphoenolpyruvate + CO2 (key rate-limiting step in the gluconeogenic pathway, plays a role in the production of glutamine and lysine through the TCA cycle intermediates) [Aich 2003b]
Substrates and products in Corynebacterium glutamicum: GDP + phosphoenolpyruvate + CO2 <=> GTP + oxaloacetate [Jetten 1993]; GTP + oxaloacetate -> GDP + phosphoenolpyruvate + CO2 (reaction with GTP is not reported) [Jetten 1993]; IDP + phosphoenolpyruvate + CO2 -> ITP + oxaloacetate [Jetten 1993]; ITP + oxaloacetate -> IDP + phosphoenolpyruvate + CO2 [Jetten 1993]; GTP + oxaloacetate <=> GDP + phosphoenolpyruvate + CO2 (specific for GTP) [Aich 2003a]; GTP + oxaloacetate <=> GDP + phosphoenolpyruvate + CO2 (GTP-specific) [Aich 2003b]; ITP + oxaloacetate <=> IDP + phosphoenolpyruvate + CO2 (lower activity with IDP than with GDP in the reverse reaction) [Aich 2003b]; reverse reaction: not ADP [Aich 2003b]
Cofactors in Corynebacterium glutamicum: GTP [Aich 2008]
Metals and ions in Corynebacterium glutamicum: Mn2+ (absolute requirement in oxaloacetate formation) [Jetten 1993]; Mg2+ (reaction in the presence of divalent cations, Mn2+ and Mg2+) [Aich 2003a]; Mn2+ (reaction in the presence of divalent cations, Mn2+ and Mg2+) [Aich 2003a]; Ba2+ (sligthly activates) [Aich 2003b]; Co2+ (significantly activates) [Aich 2003b]; Mg2+ (absolute requirement of a metal ion, activity is maximal in the presence of both Mn2+ and Mg2+, for single ion activation Mn2+ can be substituted by Mg2+ with a reduced enzyme activity) [Aich 2003b]; Mn2+ (absolute requirement of a metal ion, activity is maximal in the presence of both Mn2+ and Mg2+, for single ion activation Mn2+ can be substituted by Mg2+ with a reduced enzyme activity) [Aich 2003b]
Inhibitors (-) in Corynebacterium glutamicum: ATP [Jetten 1993]; Cr3+ [Aich 2003b]; not inhibited by dithiothreitol [Aich 2003b]; Zn2+ [Aich 2003b]
KM in Corynebacterium glutamicum: 0.4 mM for IDP [Jetten 1993]; 0.5 mM for ITP [Jetten 1993]; 0.7 mM for phosphoenolpyruvate [Jetten 1993]; 12 mM for CO2 (CO2 in form of HCO3-) [Jetten 1993]; Km for NaHCO3: 5.48 mM [Aich 2003b]; 0.05 mM for GDP (pH 6.8) [Aich 2003b]; 0.41 mM for phosphoenolpyruvate (pH 6.8) [Aich 2003b]
kcat in Corynebacterium glutamicum: kcat for NaHCO3: 6.7 s-1 [Aich 2003b]; 6.1 s-1 for phosphoenolpyruvate (pH 6.8) [Aich 2003b]; 7.2 s-1 for GDP (pH 6.8) [Aich 2003b]
Localisation in Corynebacterium glutamicum: soluble (recombinant enzyme) [Aich 2003b]
Subunits in Corynebacterium glutamicum: monomer (1 * 67512, calculated from the amino acid sequence) [Aich 2003b]; tetramer (four identical monomers per asymmetric unit which pack together as two dimers in the crystal) [Aich 2008]
Molecular weight in Corynebacterium glutamicum: 67512 Da (1 * 67512, calculated from the amino acid sequence) [Aich 2003b]; 67540 Da (recombinant enzyme, mass spectrometry) [Aich 2003b]
pH optimum in Corynebacterium glutamicum: 6.6 [Jetten 1993]; 6.8 [Aich 2003b]
Temperature optimum in Corynebacterium glutamicum: assay at room temperature [Aich 2003b]
pI in Corynebacterium glutamicum: 4.5 (isoelectric focusing) [Aich 2003b]; 4.61 (theoretically calculated pI) [Aich 2003b]
Crystal structure in Corynebacterium glutamicum: X-ray analysis, hanging-drop method [Aich 2003a]; hanging drop vapour diffusion method. Crystallizes in space group P21 with four molecules per asymmetric unit. The 2.3 A resolution structure is solved by molecular replacement using the human cytosolic PCK [Aich 2008]
Cloning in Corynebacterium glutamicum: expression in Escherichia coli [Aich 2003a]; pckA gene, overexpression in Escherichia coli HG89 [Aich 2003b]
Purification in Corynebacterium glutamicum: recombinant enzyme [Aich 2003a]; 7.5fold, recombinant enzyme [Aich 2003b]
Names used in Corynebacterium glutamicum: CgPCK [Aich 2008]; PCK [Aich 2008]; PEP-carboxykinase [Aich 2008]; phosphoenolpyruvate carboxykinase [Aich 2008]

References:
[Ting 1993] Ting, C.N.; Burgess, D.L.; Chamberlain, J.S.; Keith, T.P.; Falls, K.; Meisler, M.H. Phosphoenolpyruvate carboxykinase (GTP): characterization of the human PCK1 gene and localization distal to MODY on chromosome 20 (1993), Genomics, 16, 698-706.
[Rohrer 1986] Rohrer, S.P.; Saz, H.J.; Nowak, T. Purification and characteriation of phosphoenolpyruvate carboxykinase from the parasitic helminth Ascaris suum (1986), J. Biol. Chem., 261, 13049-13055.
[Jetten 1993] Jetten, M.S.M.; Sinskey, A.J. Characterization of phosphoenolpyruvate carboxykinase from Corynebacterium glutamicum (1993), FEMS Microbiol. Lett., 111, 183-188.
[Aich 2003a] Aich, S.; Imabayashi, F.; Delbaere, L.T.J. Crystallization and preliminary X-ray crystallographic studies of phosphoenolpyruvate carboxykinase from Corynebacterium glutamicum (2003), Acta Crystallogr. Sect. D, 59, 1640-1641.
[Rios 2002] Rios, S.E.; Nowak, T. Role of cysteine 306 in the catalytic mechanism of Ascaris suum phosphoenolpyruvate carboxykinase (2002), Arch. Biochem. Biophys., 404, 25-37.
[Foley 2003] Foley, L.H.; Wang, P.; Dunten, P.; Ramsey, G.; Gubler, M.L.; Wertheimer, S.J. Modified 3-alkyl-1,8-dibenzylxanthines as GTP-competitive inhibitors of phosphoenolpyruvate carboxykinase (2003), Bioorg. Med. Chem. Lett., 13, 3607-3610.
[Mukhopadhyay 2001] Mukhopadhyay, B.; Concar, E.M.; Wolfe, R.S. A GTP-dependent vertebrate-type phosphoenolpyruvate carboxykinase from Mycobacterium smegmatis (2001), J. Biol. Chem., 276, 16137-16145.
[Dunten 2002] Dunten, P.; Belunis, C.; Crowther, R.; Hollfelder, K.; Kammlott, U.; Levin, W.; Michel, H.; Ramsey, G.B.; Swain, A.; Weber, D.; Wertheimer, S.J. Crystal structure of human cytosolic phosphoenolpyruvate carboxykinase reveals a new GTP-binding site (2002), J. Mol. Biol., 316, 257-264.
[Aich 2003b] Aich, S.; Imabayashi, F.; Delbaere, L.T.J. Expression, purification, and characterization of a bacterial GTP-dependent PEP carboxykinase (2003), Protein Expr. Purif., 31, 298-304.
[Cadoudal 2005] Cadoudal, T.; Leroyer, S.; Reis, A.F.; Tordjman, J.; Durant, S.; Fouque, F.; Collinet, M.; Quette, J.; Chauvet, G.; Beale, E.; Velho, G.; Antoine, B.; Benelli, C.; Forest, C. Proposed involvement of adipocyte glyceroneogenesis and phosphoenolpyruvate carboxykinase in the metabolic syndrome (2005), Biochimie, 87, 27-32.
[Case 2007] Case, C.L.; Mukhopadhyay, B. Kinetic characterization of recombinant human cytosolic phosphoenolpyruvate carboxykinase with and without a His10-tag (2007), Biochim. Biophys. Acta, 1770, 1576-1584.
[Beale 2007] Beale, E.G.; Harvey, B.J.; Forest, C. PCK1 and PCK2 as candidate diabetes and obesity genes (2007), Cell Biochem. Biophys., 48, 89-95.
[Case 2006] Case, C.L.; Concar, E.M.; Boswell, K.L.; Mukhopadhyay, B. Roles of Asp75, Asp78, and Glu83 of GTP-dependent phosphoenolpyruvate carboxykinase from Mycobacterium smegmatis (2006), J. Biol. Chem., 281, 39262-39272.
[Dharmarajan 2008] Dharmarajan, L.; Case, C.L.; Dunten, P.; Mukhopadhyay, B. Tyr235 of human cytosolic phosphoenolpyruvate carboxykinase influences catalysis through an anion-quadrupole interaction with phosphoenolpyruvate carboxylate (2008), FEBS J., 275, 5810-5819.
[Aich 2008] Aich, S.; Prasad, L.; Delbaere, L.T. Structure of a GTP-dependent bacterial PEP-carboxykinase from Corynebacterium glutamicum (2008), Int. J. Biochem. Cell Biol., 40, 1597-1603.
[Cadoudal 2008] Cadoudal, T.; Glorian, M.; Massias, A.; Fouque, F.; Forest, C.; Benelli, C. Retinoids upregulate phosphoenolpyruvate carboxykinase and glyceroneogenesis in human and rodent adipocytes (2008), J. Nutr., 138, 1004-1009.
[Chang 2008] Chang, T.J.; Lee, W.J.; Chang, H.M.; Lee, K.C.; Chuang, L.M. Expression of subcutaneous adipose tissue phosphoenolpyruvate carboxykinase correlates with body mass index in nondiabetic women (2008), Metab. Clin. Exp., 57, 367-372.
[Yang 2009] Yang, J.; Kong, X.; Martins-Santos, M.E.; Aleman, G.; Chaco, E.; Liu, G.E.; Wu, S.Y.; Samols, D.; Hakimi, P.; Chiang, C.M.; Hanson, R.W. Activation of SIRT1 by resveratrol represses transcription of the gene for the cytosolic form of phosphoenolpyruvate carboxykinase (GTP) by deacetylating hepatic nuclear factor 4alpha (2009), J. Biol. Chem., 284, 27042-27053.
[Valle 2017] Valle, A.; Cabrera, G.; Cantero, D.; Bolivar, J. Heterologous expression of the human phosphoenol pyruvate carboxykinase (hPEPCK-M) improves hydrogen and ethanol synthesis in the Escherichia coli dcuD mutant when grown in a glycerol-based medium (2017), New Biotechnol., 35, 1-12 .